An enzyme class
Reactions measured:
- NAD+ + L-Malate <-> NADH + H+ + Oxaloacetate
- NADP+ + L-Malate <-> H+ + NADPH + Oxaloacetate
- NAD+ + Hydroxymalonate <-> NADH + H+ + Oxomalonate
- NAD+ + D-Malate <-> NADH + H+ + Oxaloacetate
- L-Malate + 3-Acetylnicotinamide-NAD+ <-> H+ + Oxaloacetate + 3-Acetylnicotinamide-NADH
- L-Malate + 3-Acetylpyridine-adenine dinucleotide <-> H+ + Oxaloacetate + Reduced 3-acetylpyridine-adenine dinucleotide
- L-Malate + thio-NAD+ <-> H+ + Oxaloacetate + thio-NADH
- Deamino-NAD+ + L-Malate <-> H+ + Oxaloacetate + Deamino-NADH
- H+ + Oxaloacetate + NHDPH <-> L-Malate + NHDP+
- H+ + Oxaloacetate + Deamino-NADH <-> L-Malate + Nicotinamide hypoxanthine dinucleotide
- NADH + H+ + Phenylpyruvate <-> NAD+ + L-Phenyllactate
- NAD+ + 3-(4-Hydroxyphenyl)lactate <-> NADH + H+ + 3-(4-Hydroxyphenyl)pyruvate
- NADH + H+ + 4-Methyl-2-oxopentanoate <-> NAD+ + 2-Hydroxyisocaproate

EC 1.1.1.37, malate dehydrogenase (SABIO-RK enzyme)
Other names: (S)-malate:NAD+ oxidoreductase; malic dehydrogenase; L-malate dehydrogenase; NAD-L-malate dehydrogenase; malic acid dehydrogenase; NAD-dependent malic dehydrogenase; NAD-malate dehydrogenase; NAD-malic dehydrogenase; malate (NAD) dehydrogenase; NAD-dependent malate dehydrogenase; NAD-specific malate dehydrogenase; NAD-linked malate dehydrogenase; MDH; L-malate-NAD+ oxidoreductase
Class: Oxidoreductases > Acting on the CH-OH group of donors > With NAD(+) or NADP(+) as acceptor